Antegrade slow pathway mapping of typical atrioventricular nodal reentrant tachycardia based on direct slow pathway capture
Antegrade slow pathway mapping of typical atrioventricular nodal reentrant tachycardia based on direct slow pathway capture. Takeshi Tobiume, et al. J Arrhythm. 2021 Feb;37(1):128-139. PMC7896471, F1

Schematic presentation of the hypothesized model of tAVNRT (A, B), effect of a VhoSESt during tAVNRT (C), and the order of manipulating Abl catheter (D). A: ASp conduction curve is hypothesized to be a sigmoid conduction curve. B: P1, P2, P3, P4, and P5 were located on the circuit of tAVNRT and P6 was located outside of the tAVNRT circuit. TCL was defined as the summation of the conduction time of a, b, c, d, and e. C: TCL, CI, and RC(n + 1) were measured and ΔPM and ΔPL were calculated. The electrograms drawn by the black broken line show the expected electrogram location in a case without VhoSESt. D: Abl catheter was moved sequentially from ① to ⑧ until a successful ablation was achieved. Asp, antegrade slow pathway; AFp, antegrade fast pathway; RFp, retrograde fast pathway; AVN, atrioventricular node; Abl, ablation; VhoSESt, very high‐output single extrastimulation; P1, site of RA capture by a VhoSESt delivered from Abl catheter; P2, junctional site between RA and ASp; P3, site of ASp capture by a VhoSESt delivered from Abl catheter; P4, turnaround site between ASp and RFp in AVN; P5, junctional site between RFp and RA; P6, any point in atrium and coronary sinus (CS) located away from ASp; HB, His bundle; TCL, tachycardia cycle length; CI, coupling interval, RC, return cycle; RC(n) = interval between VhoSESt and onset of QRS wave; RC(n + 1) = interval between VhoSESt and onset of A wave recorded at Abl catheter; Int(n − 1, n) = interval between the onset of QRS wave of n − 1 and n beats; Int(n, n + 1) = interval between the onset of QRS wave of n and n + 1 beats; ΔPM, prematurity of VhoSESts [= TCL − CI]; ΔPL, prolongation of return cycle [= RC(n + 1) − TCL]; TCL, tachycardia cycle length; TT, tendon of Todaro; TA, tricuspid annulus; CSos, CS ostium
